PSP1 (SGD:S000002913)
Organism: Saccharomyces cerevisiae S288C
Type: Gene Ontology causal activity model

Annotated activities:
- PSP1 has mRNA binding [high throughput direct assay: PMID 23222640]
- PSP1 has no recorded biological process [no data found: GO_REF:0000015]
Other statements:
- PSP1 (located in P-body) [direct assay: PMID 23222640]
- PSP1 (located in cytoplasm) [high throughput direct assay: PMID 14562095]
- PSP1 (located in mitochondrion) [high throughput direct assay: PMID 14576278]